Thapsigargin
Oncorhynchus mykiss, Comparative Toxicogenomics Database, MeSH D019284

Interactions in context:
- Thapsigargin inhibits the reaction [GH1 protein promotes the reaction [Cadmium Chloride results in increased expression of MTNA mRNA]] (PMID 17027146)
- Thapsigargin inhibits the reaction [GH1 protein promotes the reaction [Cadmium Chloride results in increased expression of MTNB mRNA]] (PMID 17027146)
